Carminomycin biosynthesis: steps and enzymes across species

Class: Antibiotic biosynthesis. Curated in 5 organisms.

Members:
- Cytochrome P-450 monooxygenase DoxA (EC 1.14.13.181), 3 proteins: 13-deoxydaunorubicin + NADPH + O2 + H(+) = 13-dihydrodaunorubicin + NADP(+) + H2O; 13-dihydrodaunorubicin + NADPH + O2 + H(+) = daunorubicin + NADP(+) + 2 H2O; 13-deoxycarminomycin + NADPH + O2 + H(+) = 13-dihydrocarminomycin + NADP(+) + H2O; 13-dihydrocarminomycin + NADPH + O2 + H(+) = carminomycin + NADP(+) + 2 H2O
- Aklavinone 12-hydroxylase DnrF (EC 1.14.13.180), 2 proteins: aklavinone + NADPH + O2 + H(+) = epsilon-rhodomycinone + NADP(+) + H2O
- Aklanonic acid methyltransferase DnrC (EC 2.1.1.288), 1 protein: aklanonate + S-adenosyl-L-methionine = methyl aklanonate + S-adenosyl-L-homocysteine
- Aklanonic acid methyl ester cyclase DnrD (EC 5.5.1.23), 1 protein: methyl aklanonate = aklaviketone
- Carminomycin 4-O-methyltransferase DnrK (EC 2.1.1.292), 1 protein: carminomycin + S-adenosyl-L-methionine = daunorubicin + S-adenosyl-L-homocysteine + H(+)
- Rhodomycin D methylesterase DnrP (EC 3.1.1.-), 1 protein: rhodomycin D + H2O = 10-carboxy-13-deoxycarminomycin + methanol + H(+); 4-O-methylrhodomycin D + H2O = 10-carboxy-13-deoxydaunorubicin + methanol + H(+)
- TDP-daunosamine transferase DnrS (EC 2.4.1.-), 1 protein: dTDP-beta-L-daunosamine + epsilon-rhodomycinone = rhodomycin D + dTDP + H(+)
- Anthracycline biosynthesis protein DnrV, 1 protein
- Anthracycline acyl carrier protein DpsG, 1 protein
- Anthracycline acyl carrier protein DauA, 1 protein
- Aklanonic acid methyltransferase DauC (EC 2.1.1.288), 1 protein: aklanonate + S-adenosyl-L-methionine = methyl aklanonate + S-adenosyl-L-homocysteine
- Aklanonic acid methyl ester cyclase DauD (EC 5.5.1.23), 1 protein: methyl aklanonate = aklaviketone
- Aklaviketone reductase DauE (EC 1.1.1.362), 1 protein: aklavinone + NADP(+) = aklaviketone + NADPH + 2 H(+)
- Carminomycin 4-O-methyltransferase DauK (EC 2.1.1.292), 1 protein: carminomycin + S-adenosyl-L-methionine = daunorubicin + S-adenosyl-L-homocysteine + H(+)
- Rhodomycin D methylesterase DauP (EC 3.1.1.-), 1 protein: rhodomycin D + H2O = 10-carboxy-13-deoxycarminomycin + methanol + H(+); 4-O-methylrhodomycin D + H2O = 10-carboxy-13-deoxydaunorubicin + methanol + H(+)
- Anthracycline biosynthesis protein DauV, 1 protein
- Aklanonic acid methyl ester cyclase AcmA (EC 5.5.1.23), 1 protein: methyl aklanonate = aklaviketone
- Aklavinone 12-hydroxylase RdmE (EC 1.14.13.180), 1 protein: aklavinone + NADPH + O2 + H(+) = epsilon-rhodomycinone + NADP(+) + H2O
